Organism: Escherichia coli O81 (strain ED1a)

Sub-pathway: GMP from guanine
Step 1 of 1: Xanthine-guanine phosphoribosyltransferase, gene gpt (ECED1_0272), UniProt B7MQ74, EC 2.4.2.-, 2.4.2.22
  guanine + 5-phospho-alpha-D-ribose 1-diphosphate => GMP + diphosphate [RHEA:25424]
  xanthine + 5-phospho-alpha-D-ribose 1-diphosphate => XMP + diphosphate [RHEA:10800]
  hypoxanthine + 5-phospho-alpha-D-ribose 1-diphosphate => IMP + diphosphate [RHEA:17973]
  Cofactors: Mg(2+)
  Location: Cell inner membrane; Peripheral membrane protein
  Evidence for the pathway: by sequence model

Pathway: GMP biosynthesis via salvage pathway (purine metabolism) in Escherichia coli O81 (strain ED1a).
